Possible Homo sapiens genes, matched automatically to the figure's text: TGFB1, TGFB2, TGFB3, USF2, S100A8

Caption: Feedback loop of S100A8 in TGF‐β‐induced EMT. TGF‐β in the tumor stroma regulated S100A8 expression through USF2 to promote EMT. If there were redundant S100A8 produced by stromal cells in the tumor microenvironment, it would inhibit the USF2/S100A8 pathway of tumor cells, and thereby inhibit EMT in tumor cells.
Paper: S100A8 promotes epithelial‐mesenchymal transition and metastasis under TGF‐β/USF2 axis in colorectal cancer. Si Li, et al. Cancer Commun (Lond). 2021 Feb;41(2):154-170. PMC7896751, F7
Pathway figure: Feedback loop of S100A8 in TGF‐B‐induced EMT
